Organism: Homo sapiens
Type: enzyme
EC: 3.1.2.1
Location: Cytoplasm
General function: Lipid transport and metabolism
Specific function: Hydrolyzes acetyl-CoA to acetate and CoA.
Domains: 4HBT (PF03061), START (PF01852)

Reactions:
reaction R00227 (experimental data)

Pathways:
Leigh Syndrome (SMP00196); Primary hyperoxaluria II, PH2 (SMP00558); Pyruvate Decarboxylase E1 Component Deficiency (PDHE1 Deficiency) (SMP00334); Pyruvate Dehydrogenase Complex Deficiency (SMP00212); Pyruvate kinase deficiency (SMP00559); Pyruvate metabolism (map00620); Pyruvate metabolism (map00620)

Associated metabolites:
Acetyl-CoA; Acetic acid; Coenzyme A; Water

Gene Ontology:
Biological process: fatty acid metabolic process; acetyl-CoA metabolic process; acyl-CoA metabolic process; pyruvate metabolic process
Cellular component: cytosol
Molecular function: carboxylesterase activity; ATP binding; acetyl-CoA hydrolase activity

References:
PMID 14702039, PMID 15489334, PMID 16951743

Protein: Acyl-coenzyme A thioesterase 12 (gene ACOT12, UniProt Q8WYK0, HMDBP00024, locus 5q14.1); also called Acyl-CoA thioester hydrolase 12, Acyl-CoA thioesterase 12, CACH-1, Cytoplasmic acetyl-CoA hydrolase 1, START domain-containing protein 15, StARD15, hCACH-1